Candidate Homo sapiens genes, from OCR of the figure and alias matching: RPS6KB2, AKT2, RPS6KB1, AKT1, AKT3, MTOR

Caption: Schematic presentation of mechanism underling senescence-induced dysfunctions in endothelial progenitor cells and osteoblasts. Osteoblasts osteogenic activity and EPCs migratory activity both decreased in the co-culture system using senescent EPCs. Senescent EPCs decreased activation of Akt/mTOR/p70S6K signaling pathway, and elevated intracellular reactive oxygen species (ROS) and mitochondrial dysfunction (including decreased intracellular ATP and mitochondrial coupling efficiency) when co-cultured with osteoblasts.
Paper: Senescence Induces Dysfunctions in Endothelial Progenitor Cells and Osteoblasts by Interfering Translational Machinery and Bioenergetic Homeostasis. Guo-Shou Wang, et al. Int J Mol Sci. 2018 Jul;19(7):1997. PMC6073720, F7
Pathway figure: Schematic presentation of mechanism underling senescence-induced dysfunctions in endothelial progenitor cells and osteoblasts
